Reaction: D-arabinitol + NAD(+) = NADH + D-lyxose + H(+)
Mass and charge balanced.
Compounds:
- D-arabinitol (MNXM1018; chebi:18333), C5H12O5, charge 0, SMILES OC[C@@H](O)C(O)[C@H](O)CO
- NAD(+) (MNXM8; chebi:57540), C21H26N7O14P2, charge -1, SMILES NC(=O)C1=CC=C[N+]([C@@H]2O[C@H](COP(=O)([O-])OP(=O)([O-])OC[C@H]3O[C@@H](N4C=NC5=C4N=CN=C5N)[C@H](O)[C@@H]3O)[C@@H](O)[C@H]2O)=C1
- NADH (MNXM10; chebi:57945), C21H27N7O14P2, charge -2, SMILES NC(=O)C1=CN([C@@H]2O[C@H](COP(=O)([O-])OP(=O)([O-])OC[C@H]3O[C@@H](N4C=NC5=C4N=CN=C5N)[C@H](O)[C@@H]3O)[C@@H](O)[C@H]2O)C=CC1
- D-lyxose (MNXM1368630; chebi:16789), C5H10O5, charge 0, SMILES O=C[C@@H](O)[C@@H](O)[C@H](O)CO
- H(+) (MNXM1; mnx:PROTON), H, charge 1, SMILES [H+]

The same reaction in each source database:
- SABIO-RK: NADH + H+ + D-Lyxose = NAD+ + D-Arabitol

Names: aldose reductase
EC numbers: 1.1.1.21 (aldose reductase)
Source identifiers: SABIO-RK 7818
MetaNetX MNXR144463
